MNXR132697: glutamine--fructose-6-phosphate transaminase (isomerizing)

Reaction: alpha-D-glucosamine 6-phosphate + L-glutamate = L-glutamine + keto-D-fructose 6-phosphate
Mass and charge balanced.
EC numbers: 2.6.1.16 (glutamine--fructose-6-phosphate transaminase (isomerizing))

The same reaction in each source database:
- SABIO-RK 33: L-Glutamine + D-Fructose 6-phosphate = L-Glutamate + D-Glucosamine 6-phosphate
- VMH GF6PTA: L-glutamine + D-Fructose 6-phosphate => L-glutamate + D-Glucosamine 6-phosphate
